EC 2.1.1.272: cobalt-factor III methyltransferase (BRENDA)
Reaction: S-adenosyl-L-methionine + cobalt-factor III + reduced acceptor = S-adenosyl-L-homocysteine + cobalt-precorrin-4 + acceptor
Class: Transferases > Transferring one-carbon groups > Methyltransferases
Synonyms: CbiH60, Precorrin-3 methylase

Protein:
- cbiH60 (O87689); Priestia megaterium [Moore 2013]

Substrates and products:
- enzyme catalyzes both methylation at C-17 and ring contraction; Priestia megaterium [Moore 2013]
- S-adenosyl-L-methionine + cobalt(II)-factor-III + dithiothreitol -> S-adenosyl-L-homocysteine + cobalt(II)-precorrin-4 + oxidized dithiothreitol; Priestia megaterium [Moore 2013]
- S-adenosyl-L-methionine + cobalt(II)-precorrin-3 -> S-adenosyl-L-homocysteine + cobalt(II)-factor-IV; Priestia megaterium [Moore 2013]

Cofactors:
- [4Fe-4S]-center (enzyme contains a [4Fe-4S]-center required for ring contraction reaction. Iron content is 4.8 mol of iron/mol of enzyme); Priestia megaterium [Moore 2013]

Variants:
- C402A (mutation introduced to disrupt the iron-sulfur center. Mutant lacks any visible coloration and has decreased absorbance between 350 and 420 nm and less than 95% of wild-type activity); Priestia megaterium [Moore 2013]
- C443A (mutation introduced to disrupt the iron-sulfur center. Mutant lacks any visible coloration and has decreased absorbance between 350 and 420 nm and less than 95% of wild-type activity); Priestia megaterium [Moore 2013]

Subunits:
- x * 65000, SDS-PAGE of recombinant enzyme including His-tag; Priestia megaterium [Moore 2013]

Molecular weight:
- 65000 Da (x * 65000, SDS-PAGE of recombinant enzyme including His-tag); Priestia megaterium [Moore 2013]

Cloning:
- expression in Bacillus megaterium DSM319; Priestia megaterium [Moore 2013]

Names used:
- CbiH60; Priestia megaterium [Moore 2013]
- Precorrin-3 methylase; Priestia megaterium [Moore 2013]

References:
[Moore 2013] Moore, S.J.; Biedendieck, R.; Lawrence, A.D.; Deery, E.; Howard, M.J.; Rigby, S.E.; Warren, M.J. Characterization of the enzyme CbiH60 involved in anaerobic ring contraction of the cobalamin (vitamin B12) biosynthetic pathway (2013), J. Biol. Chem., 288, 297-305.